Pathway figure: Modulation of Anoxic Pathway Activities in Single and Double ack/pat Mutants
Paper: Alternative Acetate Production Pathways in Chlamydomonas reinhardtii during Dark Anoxia and the Dominant Role of Chloroplasts in Fermentative Acetate Production. Wenqiang Yang, et al. Plant Cell. 2014 Nov;26(11):4499-4518. PMC4277214, F11

Caption: Modulation of Anoxic Pathway Activities in Single and Double ack/pat Mutants.Summary of altered metabolic pathway activities in the indicated mutants relative to the wild-type control strain. Blue represents attenuated pathway activities in the respective mutants; red represents increased pathway activities in the indicated mutants; dashed arrows represent catalytic steps that were omitted in the transfer of electrons from PFR1 to the hydrogenases.
